Ethylparaben sodium (NF)
KEGG drug D10929

## Properties
Formula: C9H9O3. Na
Exact mass: 188.0449
Mol weight: 188.16

## Efficacy
Pharmaceutic aid (antifungal preservative)

## Cross-references
CAS: 35285-68-8
PubChem: 342581786
